One subsystem of Recon3D, a genome-scale metabolic model of Homo sapiens: 952 reactions and 90 genes (part 3 of 5).

- Dodecanoyl-CoA (n-C12:0CoA) + H2O → CoA + Dodecanoate (n-C12:0) + H+ in the cytosol. Fatty-acid-CoA thioesterase (dodecanoate) (EC 3.1.2.2), encoded by ACOT7 or ACOT2 or BAAT or ACOT4 or ACOT1 or ACOT6 or LOC344967.
- H2O + Alpha-Linolenoyl-CoA → CoA + H+ + Alpha-Linolenic acid, C18:3, n-3 in the cytosol. Alpha-Linolenoyl-CoA hydrolase (18:3(9Z,12Z,15Z)) (EC 3.1.2.2), encoded by ACOT7 or ACOT2 or BAAT or ACOT4 or ACOT1 or ACOT6 or LOC344967.
- ATP + CoA + Alpha-Linolenic acid, C18:3, n-3 → AMP + Alpha-Linolenoyl-CoA + Diphosphate in the cytosol. Alpha-Linolenic acid:CoA ligase (AMP-forming) (EC 6.2.1.3), encoded by ACSL1.
- 6 CoA + 6 FAD + 6 H2O + 6 NAD+ + Pentadecanoyl Coenzyme A → 6 Acetyl-CoA + 6 FADH2 + 6 H+ + 6 NADH + Propanoyl-CoA in the mitochondria. Beta oxidation of long chain fatty acid (odd chain), encoded by ACADS or ACADM.
- 3-Oxo-(2S)-Methylisocapryloyl Coenzyme A + CoA ⇌ 4-Methyl-Pentanoyl Coenzyme A + Propanoyl-CoA in the mitochondria. Acetyl Coenzyme A C-Acyltransferase, encoded by ACAA2 or HADHB or HADHA.
- 4-Methyl-Pentanoyl Coenzyme A + FAD ⇌ 4-Methyl-Trans-2-Pentenoyl Coenzyme A + FADH2 in the mitochondria. RE3186M, encoded by ACADM or ACADL or ACADSB.
- 4-Methyl-Trans-2-Pentenoyl Coenzyme A + H2O ⇌ 3(S)-Hydroxy-4-Methyl-Pentanoyl Coenzyme A in the mitochondria. Enoyl Coenzyme A Hydratase, encoded by ECHS1 or HADHA or EHHADH or HADHB.
- 3(S)-Hydroxy-4-Methyl-Pentanoyl Coenzyme A + NAD+ ⇌ 3-Oxo-4-Methyl-Pentanoyl Coenzyme A + H+ + NADH in the mitochondria. 3-Hydroxyacyl Coenzyme A Dehydrogenase, encoded by HADHA or HSD17B4 or EHHADH or HADH or HSD17B10 or HADHB.
- FAD + Pentadecanoyl Coenzyme A → (2E)-Pentadecenoyl Coenzyme A + FADH2 in the mitochondria. Medium-Chain Acyl Coenzyme A Dehydrogenase, encoded by ACADVL or ACADL or ACADM or ACAD9.
- (2E)-Pentadecenoyl Coenzyme A + H2O → 3-Hydroxypentadecanoyl Coenzyme A in the mitochondria. Enoyl Coenzyme A Hydratase, encoded by HADHA or ECHS1.
- 3-Hydroxypentadecanoyl Coenzyme A + NAD+ → 3-Oxopentadecanoyl Coenzyme A + H+ + NADH in the mitochondria. 3-Hydroxyacyl Coenzyme A Dehydrogenase, encoded by HSD17B10 or HADHA or HADH.
- 3-Oxopentadecanoyl Coenzyme A + CoA → Tridecanoyl Coenzyme A + Acetyl-CoA in the mitochondria. Acetyl Coenzyme A C-Acyltransferase, encoded by HADHA or HADHB or ACAA2.
- Tridecanoyl Coenzyme A + FAD → (2E)-Tridecenoyl Coenzyme A + FADH2 in the mitochondria. Medium-Chain Acyl Coenzyme A Dehydrogenase, encoded by ACADVL or ACADL or ACADM or ACAD9.
- (2E)-Tridecenoyl Coenzyme A + H2O → 3-Hydroxytridecanoyl Coenzyme A in the mitochondria. Enoyl Coenzyme A Hydratase, encoded by HADHA or ECHS1.
- 3-Hydroxytridecanoyl Coenzyme A + NAD+ → 3-Oxotridecanoyl Coenzyme A + H+ + NADH in the mitochondria. 3-Hydroxyacyl Coenzyme A Dehydrogenase, encoded by HSD17B10 or HADHA or HADH.
- 3-Oxotridecanoyl Coenzyme A + CoA → Undecanoyl Coenzyme A + Acetyl-CoA in the mitochondria. Acetyl Coenzyme A C-Acyltransferase, encoded by HADHA or HADHB or ACAA2.
- Undecanoyl Coenzyme A + FAD → (2E)-Undecenoyl Coenzyme A + FADH2 in the mitochondria. Medium-Chain Acyl Coenzyme A Dehydrogenase, encoded by ACADM or ACAD9.
- (2E)-Undecenoyl Coenzyme A + H2O → 3-Hydroxyundecanoyl Coenzyme A in the mitochondria. Enoyl Coenzyme A Hydratase, encoded by HADHA or ECHS1.
- 3-Hydroxyundecanoyl Coenzyme A + NAD+ → 3-Oxoundecanoyl Coenzyme A + H+ + NADH in the mitochondria. 3-Hydroxyacyl Coenzyme A Dehydrogenase, encoded by HSD17B10 or HADHA or HADH.
- 3-Oxoundecanoyl Coenzyme A + CoA → Nonanoyl Coenzyme A + Acetyl-CoA in the mitochondria. Acetyl Coenzyme A C-Acyltransferase, encoded by HADHA or HADHB or ACAA2.
- Nonanoyl Coenzyme A + FAD → (2E)-Nonenoyl Coenzyme A + FADH2 in the mitochondria. Medium-Chain Acyl Coenzyme A Dehydrogenase, encoded by ACADM or ACAD9.
- (2E)-Nonenoyl Coenzyme A + H2O → 3-Hydroxynonanoyl Coenzyme A in the mitochondria. Enoyl Coenzyme A Hydratase, encoded by HADHA or ECHS1.
- 3-Hydroxynonanoyl Coenzyme A + NAD+ → 3-Oxononanoyl Coenzyme A + H+ + NADH in the mitochondria. 3-Hydroxyacyl Coenzyme A Dehydrogenase, encoded by HSD17B10 or HADHA or HADH.
- 3-Oxononanoyl Coenzyme A + CoA → Heptanoyl Coenzyme A + Acetyl-CoA in the mitochondria. Acetyl Coenzyme A C-Acyltransferase, encoded by HADHA or HADHB or ACAA2.
- Heptanoyl Coenzyme A + FAD → (2E)-Heptenoyl Coenzyme A + FADH2 in the mitochondria. Medium-Chain Acyl Coenzyme A Dehydrogenase, encoded by ACADM or ACAD9.
- (2E)-Heptenoyl Coenzyme A + H2O → 3-Hydroxyheptanoyl Coenzyme A in the mitochondria. Enoyl Coenzyme A Hydratase, encoded by HADHA or ECHS1.
- 3-Hydroxyheptanoyl Coenzyme A + NAD+ → 3-Oxoheptanoyl Coenzyme A + H+ + NADH in the mitochondria. 3-Hydroxyacyl Coenzyme A Dehydrogenase, encoded by HSD17B10 or HADHA or HADH.
- 3-Oxoheptanoyl Coenzyme A + CoA → Pentanoyl Coenzyme A + Acetyl-CoA in the mitochondria. Acetyl Coenzyme A C-Acyltransferase, encoded by HADHA or HADHB or ACAA2.
- Pentanoyl Coenzyme A + FAD → (2E)-Pentenoyl Coenzyme A + FADH2 in the mitochondria. 2-Methyl-Branched-Chain-Enoyl Coenzyme A Reductase, encoded by ACADSB.
- (2E)-Pentenoyl Coenzyme A + H2O → 3-Hydroxypentanoyl Coenzyme A in the mitochondria. Enoyl Coenzyme A Hydratase, encoded by HADHA or ECHS1.
- 3-Hydroxypentanoyl Coenzyme A + NAD+ → 3-Oxopentanoyl Coenzyme A + H+ + NADH in the mitochondria. 3-Hydroxyacyl Coenzyme A Dehydrogenase, encoded by HSD17B10 or HADHA or HADH.
- 3-Oxopentanoyl Coenzyme A + CoA → Acetyl-CoA + Propanoyl-CoA in the mitochondria. Acetyl Coenzyme A C-Acyltransferase, encoded by HADHA or HADHB or ACAA2.
- CoA + FAD + H2O + NAD+ + Pentadecanoyl Coenzyme A → Acetyl-CoA + FADH2 + H+ + NADH + Tridecanoyl Coenzyme A in the mitochondria. Fatty Acid Beta Oxidation (C15->C13), Mitochondrial, encoded by ACADVL and HADHA and HADHB.
- CoA + FAD + H2O + NAD+ + Tridecanoyl Coenzyme A → Acetyl-CoA + FADH2 + H+ + NADH + Undecanoyl Coenzyme A in the mitochondria. Fatty Acid Beta Oxidation (C13->C11), Mitochondrial, encoded by ACADVL and HADHA and HADHB.
- CoA + FAD + H2O + NAD+ + Undecanoyl Coenzyme A → Acetyl-CoA + FADH2 + H+ + NADH + Nonanoyl Coenzyme A in the mitochondria. Fatty Acid Beta Oxidation (C11->C9), Mitochondrial, encoded by ACADM and ECHS1 and HADH and ACAA2.
- CoA + FAD + H2O + NAD+ + Nonanoyl Coenzyme A → Acetyl-CoA + FADH2 + H+ + Heptanoyl Coenzyme A + NADH in the mitochondria. Fatty Acid Beta Oxidation (C9->C7), Mitochondrial, encoded by ACADM and ECHS1 and HADH and ACAA2.
- CoA + FAD + H2O + Heptanoyl Coenzyme A + NAD+ → Acetyl-CoA + FADH2 + H+ + NADH + Pentanoyl Coenzyme A in the mitochondria. Fatty Acid Beta Oxidation (C7->C5), Mitochondrial, encoded by ACADM and ECHS1 and HADH and ACAA2.
- CoA + FAD + H2O + NAD+ + Pentanoyl Coenzyme A → Acetyl-CoA + FADH2 + H+ + NADH + Propanoyl-CoA in the mitochondria. Fatty Acid Beta Oxidation (C5->C3), Mitochondrial, encoded by ACADS and ECHS1 and HADH and ACAA2.
- 5 CoA + 3 FAD + 5 H2O + Linoleic coenzyme A + 5 NAD+ → 5 Acetyl-CoA + 3 FADH2 + 5 H+ + 5 NADH + Octanoyl-CoA (n-C8:0CoA) in the mitochondria. Beta oxidation of fatty acid, encoded by ACADM or ACADS.
- CoA + FAD + H2O + Linoleic coenzyme A + NAD+ → Acetyl-CoA + FADH2 + H+ + 7,10-Hexadecadienoyl Coenzyme A + NADH in the mitochondria. Fatty Acid Beta Oxidation (C18:2->C16:2), Mitochondrial, encoded by ACADVL and HADHA and HADHB.
- CoA + FAD + H2O + 7,10-Hexadecadienoyl Coenzyme A + NAD+ → Acetyl-CoA + FADH2 + H+ + NADH + 5,8-Tetradecadienoyl Coenzyme A in the mitochondria. Fatty Acid Beta Oxidation (C16:2->C14:2), Mitochondrial, encoded by ACADVL and HADHA and HADHB.
- FAD + H2O + Linoleic coenzyme A → 3-Hydroxyoctadecadienoyl Coenzyme A + FADH2 in the mitochondria. Fatty Acid Beta Oxidation (C18:2->C18:2Oh), Mitochondrial, encoded by ACADVL and HADHA.
- 3-Hydroxyoctadecadienoyl Coenzyme A [mitochondria] ⇌ 3-Hydroxyoctadecadienoyl Coenzyme A [cytosol]. Transport of 3-Hydroxyoctadecadienoyl Coenzyme A from Mitochondria into Cytosol, encoded by DBI.
- FAD + Linoleic coenzyme A ⇌ Trans,Cis,Cis-2,9,12-Octadecatrienoyl Coenzyme A + FADH2 in the mitochondria. RE1516M, encoded by ACADL or ACOX1.
- Trans,Cis,Cis-2,9,12-Octadecatrienoyl Coenzyme A + H2O ⇌ (3S)-3-hydroxylinoleoyl-CoA in the mitochondria. Enoyl Coenzyme A Hydratase, encoded by ECHS1 or HADHA or EHHADH or HADHB.
- (3S)-3-hydroxylinoleoyl-CoA + NAD+ → 3-oxolinoleoyl-CoA; 3-oxo-(9Z,12Z)-9,12-Octadecadienoyl CoA + H+ + NADH in the mitochondria. 3-Hydroxyacyl Coenzyme A Dehydrogenase, encoded by HADHA or HSD17B4 or EHHADH or HADH or HSD17B10 or HADHB.
- CoA + FAD + H2O + Heptadecanoyl coa + NAD+ → Acetyl-CoA + FADH2 + H+ + NADH + Pentadecanoyl Coenzyme A in the mitochondria. Beta oxidation of long chain fatty acid (odd chain), encoded by ACADVL and HADHA and HADHB.
- FAD + Heptadecanoyl coa → FADH2 + Trans-Delta-2-Heptadecanoyl Coenzyme A in the mitochondria. Dehydrogenation of Heptadecanoyl Coa, encoded by ACADL.
- H2O + Trans-Delta-2-Heptadecanoyl Coenzyme A → CoA + H+ + Trans-Delta-2-Heptadecanoic Acid in the mitochondria. Hydrolysis of Heptadecenoyl Coa, encoded by ACOT2 or ACOT7 or ACOT8 or ACOT13.
- 7 CoA + 7 FAD + 7 H2O + Heptadecanoyl coa + 7 NAD+ → 7 Acetyl-CoA + 7 FADH2 + 7 H+ + 7 NADH + Propanoyl-CoA in the mitochondria. Beta oxidation of long chain fatty acid (odd chain), encoded by ACADM.
- FAD + Heptadecanoyl coa → (2E)-Heptadecenoyl Coenzyme A + FADH2 in the mitochondria. Medium-Chain Acyl Coenzyme A Dehydrogenase, encoded by ACADVL or ACADL or ACADM or ACAD9.
- (2E)-Heptadecenoyl Coenzyme A + H2O → 3-Hydroxyheptadecanoyl Coenzyme A in the mitochondria. Enoyl Coenzyme A Hydratase, encoded by HADHA or ECHS1.
- 3-Hydroxyheptadecanoyl Coenzyme A + NAD+ → 3-Oxoheptadecanoyl Coenzyme A + H+ + NADH in the mitochondria. 3-Hydroxyacyl Coenzyme A Dehydrogenase, encoded by HSD17B10 or HADHA or HADH.
- 3-Oxoheptadecanoyl Coenzyme A + CoA → Acetyl-CoA + Pentadecanoyl Coenzyme A in the mitochondria. Acetyl Coenzyme A C-Acyltransferase, encoded by HADHA or HADHB or ACAA2.
- CoA + 4,8 dimethylnonanoyl-CoA + H2O + NAD+ → Acetyl-CoA + 2,6 dimethylheptanoyl-CoA + H+ + NADH in the mitochondria. Beta oxidation of long chain fatty acid, encoded by ACADM.
- 4,8 dimethylnonanoyl-CoA + FAD → 4(R),8-Dimethyl-Trans-2-Nonenoyl Coenzyme A + FADH2 + 2 H+ in the mitochondria. Medium-Chain Acyl Coenzyme A Dehydrogenase, encoded by ACADL or ACADM.
- 4(R),8-Dimethyl-Trans-2-Nonenoyl Coenzyme A + H2O ⇌ 3(S)-Hydroxy-4(R),8-Dimethyl-Nonanoyl Coenzyme A in the mitochondria. Enoyl Coenzyme A Hydratase, encoded by ECHS1 or HADHA or EHHADH or HADHB.
- 3(S)-Hydroxy-4(R),8-Dimethyl-Nonanoyl Coenzyme A + NAD+ ⇌ 3-Oxo-4(R),8-Dimethyl-Nonanoyl Coenzyme A + H+ + NADH in the mitochondria. 3-Hydroxyacyl Coenzyme A Dehydrogenase, encoded by HADHA or HSD17B4 or EHHADH or HADH or HSD17B10 or HADHB.
- CoA + Dihomo-gamma-linolenyl coenzyme A + FAD + H2O + NAD+ → Acetyl-CoA + FADH2 + H+ + Gamma-linolenoyl-CoA + NADH in the mitochondria. Beta oxidation of fatty acid, encoded by ACADS or ACADM.
- Cervonyl coenzyme A + 10 CoA + 4 FAD + 10 H2O + 10 NAD+ → 11 Acetyl-CoA + 4 FADH2 + 10 H+ + 10 NADH in the mitochondria. Beta oxidation of long chain fatty acid, encoded by ACADS or ACADM.
- Cervonyl coenzyme A + FAD → 2,4,7,10,13,16,19-Docosaheptenoyl Coenzyme A + FADH2 in the mitochondria. Fatty Acid Beta Oxidation (C22:6->C22:7), Mitochondrial, encoded by ACADVL.
- 2,4,7,10,13,16,19-Docosaheptenoyl Coenzyme A + H+ + NADPH → 3,7,10,13,16,19-Docosahexenoyl Coenzyme A + NADP+ in the mitochondria. Fatty Acid Beta Oxidation (C22:7->C22:6), Mitochondrial, encoded by DECR1.
- 3,7,10,13,16,19-Docosahexenoyl Coenzyme A → 2,7,10,13,16,19-Docosahexenoyl Coenzyme A in the mitochondria. Isomerization (C22:6), Mitochondrial, encoded by ECI1.
- 2,7,10,13,16,19-Docosahexenoyl Coenzyme A + CoA + H2O + NAD+ → 5,8,11,14,17-Eicosapentenoyl Coenzyme A + Acetyl-CoA + H+ + NADH in the mitochondria. Fatty Acid Beta Oxidation (C22:6->C20:5), Mitochondrial, encoded by ACADVL and HADHA and HADHB.
- 5,8,11,14,17-Eicosapentenoyl Coenzyme A + CoA + FAD + H2O + NAD+ → 3,6,9,12,15-Octadecapentenoyl Coenzyme A + Acetyl-CoA + FADH2 + H+ + NADH in the mitochondria. Fatty Acid Beta Oxidation (C20:5->C18:5), Mitochondrial, encoded by ACADVL and HADHA and HADHB.
- 3,6,9,12,15-Octadecapentenoyl Coenzyme A → 2,6,9,12,15-Octadecapentenoyl Coenzyme A in the mitochondria. Isomerization (C18:5), Mitochondrial, encoded by ECI1.
- 2,6,9,12,15-Octadecapentenoyl Coenzyme A + CoA + H2O + NAD+ → 4,7,10,13-Hexadecatetraenoyl Coenzyme A + Acetyl-CoA + H+ + NADH in the mitochondria. Fatty Acid Beta Oxidation (C18:5->C16:4), Mitochondrial, encoded by ACADVL and HADHA and HADHB.
- 5,8,11,14,17-Eicosapentenoyl Coenzyme A + H2O → 5,8,11,14,17-Eicosapentenoic Acid + CoA + H+ in the mitochondria. Hydrolysis of 5, 8, 11, 14, 17-Eicosapentenoylcoa to 5, 8, 11, 14, 17-Eicosapentenoic Acid, encoded by ACOT2 or ACOT7 or ACOT8 or ACOT13.
- Trans-Dec-2-enoyl-CoA + H+ + NADPH ⇌ Decanoyl-CoA (n-C10:0CoA) + NADP+ in the mitochondria. Trans-2-enoyl-CoA reductase (NADPH) (C10:0) (EC 1.3.1.8), encoded by PECR or MECR.
- Decanoyl-CoA (n-C10:0CoA) + FAD + H2O → (S)-3-Hydroxydecanoyl-CoA + FADH2 in the mitochondria. Fatty Acid Beta Oxidation (C10->Ohc10), Mitochondrial, encoded by ACADM and ECHS1.
- CoA + Decanoyl-CoA (n-C10:0CoA) + FAD + H2O + NAD+ → Acetyl-CoA + FADH2 + H+ + NADH + Octanoyl-CoA (n-C8:0CoA) in the mitochondria. Beta oxidation of long chain fatty acid, encoded by ACADM and ECHS1 and HADH and ACAA2.
- Decanoyl-CoA (n-C10:0CoA) + FAD → Trans-Dec-2-enoyl-CoA + FADH2 in the mitochondria. Acyl-CoA dehydrogenase (10:0), encoded by ACADM or ACAD9.
- Decanoyl-CoA (n-C10:0CoA) + Ubiquinone-10 → Trans-Dec-2-enoyl-CoA + Ubiquinol-10 in the mitochondria. Acyl-CoA Oxidase, encoded by ACOX3 or ACOX1.
- 3Z,7Z,10Z-Hexadecatrienoyl Coenzyme A ⇌ Trans,Cis,Cis-2,7,10-Hexadecatrienoyl Coenzyme A in the mitochondria. Dodecenoyl Coenzyme A Isomerase, encoded by ECI1 or ECI2 or EHHADH.
- ATP + CoA + Octadecenoate (n-C18:1) → AMP + Octadecenoyl-CoA (n-C18:1CoA) + Diphosphate in the cytosol. Fatty acid  CoA ligase  octadecenoate, encoded by ACSL1 or ACSL3 or ACSL3 or ACSL4 or ACSBG2.
- ATP + CoA + Lignoceric acid → AMP + Diphosphate + Tetracosanoyl CoA n C240CoA in the cytosol. Fatty-Acid- Coenzyme A Ligase, encoded by ACSL1.
- ATP + CoA + Nervonic acid → AMP + Nervonyl coenzyme A + Diphosphate in the cytosol. Fatty-acid--CoA ligase, encoded by ACSL1.
- ATP + Butyrate (n-C4:0) + CoA → AMP + Butanoyl-CoA + Diphosphate in the mitochondria. Fatty-acid--CoA ligase (butanoate), mitochondrial (EC 6.2.1.2), encoded by ACSM1.
- ATP + CoA + Octanoate (n-C8:0) → AMP + Octanoyl-CoA (n-C8:0CoA) + Diphosphate in the cytosol. Fatty-acid--CoA ligase (octanoate) (EC 6.2.1.3), encoded by ACSL3 or ACSL3.
- CoA + H2O + NAD+ + O2 + Tetracosatetraenoyl coenzyme A → Acetyl-CoA + Adrenyl coenzyme A + Hydrogen peroxide + H+ + NADH in the peroxisome/glyoxysome. Beta oxidation of long chain fatty acid, encoded by (ACOX1 and HSD17B4 and ACAA1) or (ACOX1 and ACAA1 and EHHADH) or (ACAA1 and ACOX1 and EHHADH) or (HSD17B4 and ACAA1 and ACOX1).
- Acetyl-CoA + L-Carnitine ⇌ O Acetylcarnitine + CoA in the peroxisome/glyoxysome. Carnitine O acetyltransferase  reverse direction  peroxisomal (EC 2.3.1.7), encoded by CRAT.
- 3-oxo-cis,cis-5,8-tetradecadienoyl-CoA + CoA ⇌ Cis,Cis-3,6-Dodecadienoyl Coenzyme A + Acetyl-CoA in the peroxisome/glyoxysome. Acetyl Coenzyme A C-Acyltransferase, encoded by ACAA1.
- Cis,Cis-3,6-Dodecadienoyl Coenzyme A ⇌ Trans,Cis-Lauro-2,6-Dienoyl Coenzyme A in the peroxisome/glyoxysome. Dodecenoyl Coenzyme A Isomerase, encoded by ECI2 or EHHADH.
- Trans,Cis-Lauro-2,6-Dienoyl Coenzyme A + H2O ⇌ (3S)-3-hydroxydodec-cis-6-enoyl-CoA in the peroxisome/glyoxysome. Enoyl Coenzyme A Hydratase, encoded by EHHADH.
- (3S)-3-hydroxydodec-cis-6-enoyl-CoA + NAD+ ⇌ 3-oxolaur-6-cis-enoyl-CoA + H+ + NADH in the peroxisome/glyoxysome. RE1527X, encoded by HSD17B4 or EHHADH.
- 3-oxolaur-6-cis-enoyl-CoA + CoA ⇌ Acetyl-CoA + 4-Decenoyl Coenzyme A in the peroxisome/glyoxysome. Acetyl Coenzyme A C-Acyltransferase, encoded by ACAA1.
- Acetyl-CoA + H2O → Acetate + CoA + H+ in the peroxisome/glyoxysome. Choloyl Coenzyme A Hydrolase, encoded by ACOT8.
- 3-oxolinoleoyl-CoA; 3-oxo-(9Z,12Z)-9,12-Octadecadienoyl CoA + CoA ⇌ Cis,Cis-Palmito-7,10-Dienoyl Coenzyme A + Acetyl-CoA in the peroxisome/glyoxysome. Acetyl Coenzyme A C-Acyltransferase, encoded by ACAA1.
- Cis,Cis-Palmito-7,10-Dienoyl Coenzyme A + FAD ⇌ Trans,Cis,Cis-2,7,10-Hexadecatrienoyl Coenzyme A + FADH2 in the peroxisome/glyoxysome. RE1517X, encoded by ACOX1 or ACOX3.
- Trans,Cis,Cis-2,7,10-Hexadecatrienoyl Coenzyme A + H2O ⇌ (3S)-3-hydroxy-cis,cis-palmito-7,10-dienoyl-CoA in the peroxisome/glyoxysome. Enoyl Coenzyme A Hydratase, encoded by EHHADH.
- (3S)-3-hydroxy-cis,cis-palmito-7,10-dienoyl-CoA + NAD+ ⇌ 3-oxo-cis,cis-7,10-hexadecadienoyl-CoA + H+ + NADH in the peroxisome/glyoxysome. 3-Hydroxyacyl Coenzyme A Dehydrogenase, encoded by HSD17B4 or EHHADH.
- 3-oxo-cis,cis-7,10-hexadecadienoyl-CoA + CoA ⇌ Cis,Cis-Myristo-5,8-Dienoyl Coenzyme A + Acetyl-CoA in the peroxisome/glyoxysome. Acetyl Coenzyme A C-Acyltransferase, encoded by ACAA1.
- Cis,Cis-Myristo-5,8-Dienoyl Coenzyme A + FAD → Trans-2-Cis,Cis-5,8-Tetradecatrienoyl Coenzyme A + FADH2 in the peroxisome/glyoxysome. RE1518X, encoded by ACOX1 or ACOX3.
- Trans-2-Cis,Cis-5,8-Tetradecatrienoyl Coenzyme A + H2O ⇌ 3(S)-hydroxy-5Z,8Z-tetradecadienoyl-CoA in the peroxisome/glyoxysome. Enoyl Coenzyme A Hydratase, encoded by EHHADH.
- 3(S)-hydroxy-5Z,8Z-tetradecadienoyl-CoA + NAD+ ⇌ 3-oxo-cis,cis-5,8-tetradecadienoyl-CoA + H+ + NADH in the peroxisome/glyoxysome. 3-Hydroxyacyl Coenzyme A Dehydrogenase, encoded by HSD17B4 or EHHADH.
- 3-oxo-dihomo-gama-linolenoyl-CoA + CoA ⇌ Acetyl-CoA + Gamma-linolenoyl-CoA in the peroxisome/glyoxysome. Acetyl Coenzyme A C-Acyltransferase, encoded by ACAA1.
- 3-Oxo-6Z,9Z,12Z-Octadecatrienoyl Coenzyme A + CoA ⇌ 4Z,7Z,10Z-Hexadecatrienoyl Coenzyme A + Acetyl-CoA in the peroxisome/glyoxysome. Acetyl Coenzyme A C-Acyltransferase, encoded by ACAA1.
- 4Z,7Z,10Z-Hexadecatrienoyl Coenzyme A + O2 → 2E,4Z,7Z,10Z-Hexadecatetraenoyl Coenzyme A + Hydrogen peroxide in the peroxisome/glyoxysome. Acyl Coenzyme A Oxidase, encoded by ACOX3 or ACOX2 or ACOX1.
- 2E,4Z,7Z,10Z-Hexadecatetraenoyl Coenzyme A + H+ + NADPH ⇌ 3Z,7Z,10Z-Hexadecatrienoyl Coenzyme A + NADP+ in the peroxisome/glyoxysome. 2,4-Dienoyl Coenzyme A Reductase (NADPH), encoded by DECR2.
- 3Z,7Z,10Z-Hexadecatrienoyl Coenzyme A ⇌ Trans,Cis,Cis-2,7,10-Hexadecatrienoyl Coenzyme A in the peroxisome/glyoxysome. Dodecenoyl Coenzyme A Isomerase, encoded by ECI2 or EHHADH.
- 3-oxo-all-cis-6,9,12,15,18-tetracosapentaenoyl-CoA + CoA + 2 H+ ⇌ Acetyl-CoA + Adrenyl coenzyme A in the peroxisome/glyoxysome. Acetyl Coenzyme A C-Acyltransferase, encoded by ACAA1.
- Adrenyl coenzyme A + CoA + H2O + NAD+ + O2 → Acetyl-CoA + C20:4-CoA + Hydrogen peroxide + H+ + NADH in the peroxisome/glyoxysome. Beta oxidation of long chain fatty acid, encoded by (HSD17B4 and ACAA1 and ACOX1) or (ACOX1 and ACAA1 and EHHADH) or (ACAA1 and ACOX1 and EHHADH) or (ACOX1 and HSD17B4 and ACAA1).
- C20:4-CoA + O2 → 2-Trans-Cis,Cis,Cis,Cis-4,8,11,14-Eicosapentaenoyl Coenzyme A + Hydrogen peroxide in the peroxisome/glyoxysome. Acyl Coenzyme A Oxidase, encoded by ACOX3 or ACOX2 or ACOX1.
- 2-Trans-Cis,Cis,Cis,Cis-4,8,11,14-Eicosapentaenoyl Coenzyme A + H+ + NADPH ⇌ Trans-3-Cis-8,11,14-Eicosatetraenoyl Coenzyme A + NADP+ in the peroxisome/glyoxysome. 2,4-Dienoyl Coenzyme A Reductase (NADPH), encoded by DECR2.
- Trans-2-cis,cis,cis-8,11,14-eicosatetraenoyl-CoA ⇌ Trans-3-Cis-8,11,14-Eicosatetraenoyl Coenzyme A in the peroxisome/glyoxysome. Dodecenoyl Coenzyme A Isomerase, encoded by ECI2 or EHHADH.
- C20:4-CoA + L-Carnitine → C20:4 carnitine + CoA in the peroxisome/glyoxysome. Palmitoyl-CoA:L-carnitine O-palmitoyltransferase Fatty acid metabolism EC:2.3.1.21, encoded by CPT1A and CPT2.
- 5 CoA + 5 H2O + Gamma-linolenoyl-CoA + 5 NAD+ + 2 O2 → 5 Acetyl-CoA + 2 Hydrogen peroxide + 5 H+ + 5 NADH + Octanoyl-CoA (n-C8:0CoA) in the peroxisome/glyoxysome. Beta oxidation of long chain fatty acid, encoded by (HSD17B4 and ACAA1 and ACOX1) or (ACAA1 and ACOX1 and EHHADH) or (ACOX1 and HSD17B4 and ACAA1) or (ACOX1 and ACAA1 and EHHADH).
- L-Carnitine + Octanoyl-CoA (n-C8:0CoA) → Octanoyl carnitine + CoA in the peroxisome/glyoxysome. Octanoyl-CoA:L-carnitine O-octanoyltransferase EC:2.3.1.137, encoded by CROT.
- CoA + H2O + NAD+ + O2 + Octanoyl-CoA (n-C8:0CoA) → Acetyl-CoA + Hydrogen peroxide + H+ + Hexanoyl-CoA (n-C6:0CoA) + NADH in the peroxisome/glyoxysome. Fatty Acid Beta Oxidation (C8->C6), Peroxisomal, encoded by ACOX1 and EHHADH and HSD17B4 and ACAA1.
- CoA + H2O + Hexanoyl-CoA (n-C6:0CoA) + NAD+ + O2 → Acetyl-CoA + Butanoyl-CoA + Hydrogen peroxide + H+ + NADH in the peroxisome/glyoxysome. Fatty Acid Beta Oxidation (C6->C4), Peroxisomal, encoded by ACOX1 and EHHADH and HSD17B4 and ACAA1.
- Butanoyl-CoA + O2 → Crotonoyl-CoA + Hydrogen peroxide in the peroxisome/glyoxysome. Acyl Coenzyme A Oxidase, encoded by ACOX3 or ACOX1.
- H2O + Hexanoyl-CoA (n-C6:0CoA) ⇌ CoA + H+ + Hexanoate (n-C6:0) in the peroxisome/glyoxysome. Acylcoa Hydrolase, Peroxisome, no gene assigned.
- Hexanoyl-CoA (n-C6:0CoA) + O2 → Hydrogen peroxide + Trans-Hex-2-enoyl-CoA in the peroxisome/glyoxysome. Acyl Coenzyme A Oxidase, encoded by ACOX3 or ACOX1.
- H2O + Trans-Hex-2-enoyl-CoA → 3S-Hydroxy-Hexanoyl Coenzyme A in the peroxisome/glyoxysome. Enoyl Coenzyme A Hydratase, encoded by EHHADH.
- 3S-Hydroxy-Hexanoyl Coenzyme A + NAD+ → 3-Oxo-Hexanoyl Coenzyme A + H+ + NADH in the peroxisome/glyoxysome. 3-Hydroxyacyl Coenzyme A Dehydrogenase, encoded by EHHADH or HSD17B4.
- 3-Oxo-Hexanoyl Coenzyme A + CoA → Acetyl-CoA + Butanoyl-CoA in the peroxisome/glyoxysome. Acetyl Coenzyme A C-Acyltransferase, encoded by ACAA1 or MYO5B.
- CoA + H2O + Trans-Hex-2-enoyl-CoA + NAD+ → Acetyl-CoA + Butanoyl-CoA + H+ + NADH in the peroxisome/glyoxysome. Fatty Acid Beta Oxidation (C6:1->C4:0), Peroxisomal, encoded by EHHADH and HSD17B4 and ACAA1.
- O2 + Octanoyl-CoA (n-C8:0CoA) → (2E)-Octenoyl Coenzyme A + Hydrogen peroxide in the peroxisome/glyoxysome. Acyl Coenzyme A Oxidase, encoded by ACOX3 or ACOX1.
- (2E)-Octenoyl Coenzyme A + H2O → 3S-Hydroxy-Octanoyl Coenzyme A in the peroxisome/glyoxysome. Enoyl Coenzyme A Hydratase, encoded by EHHADH.
- 3S-Hydroxy-Octanoyl Coenzyme A + NAD+ → 3-Oxo-Octanoyl Coenzyme A + H+ + NADH in the peroxisome/glyoxysome. 3-Hydroxyacyl Coenzyme A Dehydrogenase, encoded by EHHADH or HSD17B4.
- 3-Oxo-Octanoyl Coenzyme A + CoA → Acetyl-CoA + Hexanoyl-CoA (n-C6:0CoA) in the peroxisome/glyoxysome. Acetyl Coenzyme A C-Acyltransferase, encoded by ACAA1 or MYO5B.
- Gamma-linolenoyl-CoA + O2 → 2E,6Z,9Z,12Z-Octadecatetraenoyl Coenzyme A + Hydrogen peroxide in the peroxisome/glyoxysome. Acyl Coenzyme A Oxidase, encoded by ACOX3 or ACOX2 or ACOX1.
- 2E,6Z,9Z,12Z-Octadecatetraenoyl Coenzyme A + H2O ⇌ 3(S)-Hydroxy-6Z,9Z,12Z-Octadecatrienoyl Coenzyme A in the peroxisome/glyoxysome. Enoyl Coenzyme A Hydratase, encoded by EHHADH.
- 3(S)-Hydroxy-6Z,9Z,12Z-Octadecatrienoyl Coenzyme A + NAD+ ⇌ 3-Oxo-6Z,9Z,12Z-Octadecatrienoyl Coenzyme A + H+ + NADH in the peroxisome/glyoxysome. 3-Hydroxyacyl Coenzyme A Dehydrogenase, encoded by HSD17B4 or EHHADH.
- 4-Decenoyl Coenzyme A + FAD ⇌ 2,4-Decadienoyl Coenzyme A + FADH2 in the peroxisome/glyoxysome. RE1519X, encoded by ACOX1 or ACOX3.
- 2,4-Decadienoyl Coenzyme A + H+ + NADPH → 3-Decenoyl Coenzyme A + NADP+ in the peroxisome/glyoxysome. Fatty Acid Beta Oxidation (C10:2->C10:1), Peroxisomal, encoded by DECR2.
- 3-Decenoyl Coenzyme A → Trans-Dec-2-enoyl-CoA in the peroxisome/glyoxysome. Isomerization (C10:1), Peroxisomal, encoded by EHHADH or ECI2.
- Trans-Dec-2-enoyl-CoA + H2O → (S)-3-Hydroxydecanoyl-CoA in the peroxisome/glyoxysome. 3 hydroxyacyl CoA dehydratase  3 hydroxydecanoyl CoA   peroxisomal (EC 4.2.1.17, 4.2.1.74), encoded by HADHA and EHHADH and ECHS1.
- (S)-3-Hydroxydecanoyl-CoA + NAD+ → 3-Oxodecanoyl-CoA + H+ + NADH in the peroxisome/glyoxysome. 3 hydroxyacyl CoA dehydrogenase  3 oxodecanoyl CoA   peroxisomal (EC 1.1.1.35, 1.1.1.211), encoded by HADHA and EHHADH and HADH.
- 3-Oxodecanoyl-CoA + CoA → Acetyl-CoA + Octanoyl-CoA (n-C8:0CoA) in the peroxisome/glyoxysome. Acetyl CoA C acetyltransferase  octanoyl CoA   peroxisomal (EC 2.3.1.9, 2.3.1.16), encoded by ACAA1.
- CoA + Trans-Dec-2-enoyl-CoA + H2O + NAD+ → Acetyl-CoA + H+ + NADH + Octanoyl-CoA (n-C8:0CoA) in the peroxisome/glyoxysome. Fatty Acid Beta Oxidation (C10:1->C8:0), Peroxisomal, encoded by EHHADH and HSD17B4 and ACAA1.
- 2,4-Decadienoyl Coenzyme A + H+ + NADH → 3-Decenoyl Coenzyme A + NAD+ in the peroxisome/glyoxysome. 2, 4-Dienoyl Coenzyme A Reductase (NADPH), encoded by DECR1 or DECR2.
- 4-Decenoyl Coenzyme A → 2,4-Decadienoyl Coenzyme A + 2 H+ in the peroxisome/glyoxysome. Acyl Coenzyme A Oxidase, encoded by ACOX3 or ACOX1.
- 4-Decenoyl Coenzyme A + O2 → 2,4-Decadienoyl Coenzyme A + Hydrogen peroxide in the peroxisome/glyoxysome. Fatty Acid Beta Oxidation (C10:1->C10:2), Peroxisomal, encoded by ACOX1.
- CoA + H2O + NAD+ + O2 + Tetracosapentaenoyl coenzyme A, n-3 → Acetyl-CoA + Clupanodonyl CoA + Hydrogen peroxide + H+ + NADH in the peroxisome/glyoxysome. Beta oxidation of long chain fatty acid, encoded by (HSD17B4 and ACAA1 and ACOX1) or (ACAA1 and ACOX1 and EHHADH) or (ACOX1 and ACAA1 and EHHADH) or (ACOX1 and HSD17B4 and ACAA1).
- CoA + H2O + NAD+ + O2 + Tetracosapentaenoyl coenzyme A, n-6 → Acetyl-CoA + Docosa-4,7,10,13,16-pentaenoyl coenzyme A + Hydrogen peroxide + H+ + NADH in the peroxisome/glyoxysome. Beta oxidation of long chain fatty acid, encoded by (HSD17B4 and ACAA1 and ACOX1) or (ACOX1 and HSD17B4 and ACAA1) or (ACAA1 and ACOX1 and EHHADH) or (ACOX1 and ACAA1 and EHHADH).
- CoA + Docosa-4,7,10,13,16-pentaenoyl coenzyme A + H2O + NAD+ + O2 → Acetyl-CoA + Hydrogen peroxide + H+ + NADH + Timnodonyl coenzyme A in the peroxisome/glyoxysome. Beta oxidation of long chain fatty acid, encoded by (ACOX1 and HSD17B4 and ACAA1) or (ACAA1 and ACOX1 and EHHADH) or (ACOX1 and ACAA1 and EHHADH) or (HSD17B4 and ACAA1 and ACOX1).
- CoA + H2O + NAD+ + Timnodonyl coenzyme A → Acetyl-CoA + H+ + NADH + Stearidonyl coenzyme A in the peroxisome/glyoxysome. Beta oxidation of long chain fatty acid, encoded by (ACAA1 and ACOX1 and EHHADH) or (ACOX1 and HSD17B4 and ACAA1) or (ACOX1 and ACAA1 and EHHADH) or (HSD17B4 and ACAA1 and ACOX1).
- 5 CoA + 5 H2O + 5 NAD+ + O2 + Stearidonyl coenzyme A → 5 Acetyl-CoA + Hydrogen peroxide + 5 H+ + 5 NADH + Octanoyl-CoA (n-C8:0CoA) in the peroxisome/glyoxysome. Beta oxidation of long chain fatty acid, encoded by (ACOX1 and HSD17B4 and ACAA1) or (ACAA1 and ACOX1 and EHHADH) or (ACOX1 and ACAA1 and EHHADH) or (HSD17B4 and ACAA1 and ACOX1).
- CoA + H2O + NAD+ + O2 + Stearidonyl coenzyme A → 4,7,10,13-Hexadecatetraenoyl Coenzyme A + Acetyl-CoA + Hydrogen peroxide + H+ + NADH in the peroxisome/glyoxysome. Fatty Acid Beta Oxidation (C18:4->C16:4), Peroxisomal, encoded by ACOX1 and EHHADH and HSD17B4 and ACAA1.
- 4,7,10,13-Hexadecatetraenoyl Coenzyme A + O2 → Hydrogen peroxide + 2,4,7,10,13-Hexadecapentaenoyl Coenzyme A in the peroxisome/glyoxysome. Fatty Acid Beta Oxidation (C16:4->C16:5), Peroxisomal, encoded by ACOX1.
- H+ + 2,4,7,10,13-Hexadecapentaenoyl Coenzyme A + NADPH → 3,7,10,13-Hexadecatetraenoyl Coenzyme A + NADP+ in the peroxisome/glyoxysome. Fatty Acid Beta Oxidation (C16:5->C16:4), Peroxisomal, encoded by DECR2.
- 3,7,10,13-Hexadecatetraenoyl Coenzyme A → 2,7,10,13-Hexadecatetraenoyl Coenzyme A in the peroxisome/glyoxysome. Isomerization (C16:4), Peroxisomal, encoded by EHHADH or ECI2.
- 2,7,10,13-Hexadecatetraenoyl Coenzyme A + CoA + H2O + NAD+ → 5,8,11-Tetradecatrienoyl Coenzyme A + Acetyl-CoA + H+ + NADH in the peroxisome/glyoxysome. Fatty Acid Beta Oxidation (C16:4->C14:3), Peroxisomal, encoded by EHHADH and HSD17B4 and ACAA1.
- 5,8,11-Tetradecatrienoyl Coenzyme A + CoA + H2O + NAD+ + O2 → 3,6,9-Dodecatrienoyl Coenzyme A + Acetyl-CoA + Hydrogen peroxide + H+ + NADH in the peroxisome/glyoxysome. Fatty Acid Beta Oxidation (C14:3->C12:3), Peroxisomal, encoded by ACOX1 and EHHADH and HSD17B4 and ACAA1.
- 3,6,9-Dodecatrienoyl Coenzyme A → 2,6,9-Dodecatrienoyl Coenzyme A in the peroxisome/glyoxysome. Isomerization (C12:3), Peroxisomal, encoded by EHHADH or ECI2.
- 2,6,9-Dodecatrienoyl Coenzyme A + CoA + H2O + NAD+ → Acetyl-CoA + 4,7-Decadienoyl Coenzyme A + H+ + NADH in the peroxisome/glyoxysome. Fatty Acid Beta Oxidation (C12:3->C10:2), Peroxisomal, encoded by EHHADH and HSD17B4 and ACAA1.
- 4,7-Decadienoyl Coenzyme A + O2 → 2,4,7-Decatrienoyl Coenzyme A + Hydrogen peroxide in the peroxisome/glyoxysome. Fatty Acid Beta Oxidation (C10:2->C10:3), Peroxisomal, encoded by ACOX1.
- 2,4,7-Decatrienoyl Coenzyme A + H+ + NADPH → 3,7-Decadienoyl Coenzyme A + NADP+ in the peroxisome/glyoxysome. Fatty Acid Beta Oxidation (C10:3->C10:2), Peroxisomal, encoded by DECR2.
- 3,7-Decadienoyl Coenzyme A → 2,7-Decadienoyl Coenzyme A in the peroxisome/glyoxysome. Isomerization (C10:2), Peroxisomal, encoded by EHHADH or ECI2.
- 2,7-Decadienoyl Coenzyme A + CoA + H2O + NAD+ → Acetyl-CoA + H+ + NADH + 5-Octenoyl Coenzyme A in the peroxisome/glyoxysome. Fatty Acid Beta Oxidation (C10:2->C8:1), Peroxisomal, encoded by EHHADH and HSD17B4 and ACAA1.
- CoA + H2O + NAD+ + O2 + 5-Octenoyl Coenzyme A → Acetyl-CoA + Hydrogen peroxide + H+ + 3-Hexenoyl Coenzyme A + NADH in the peroxisome/glyoxysome. Fatty Acid Beta Oxidation (C8:1->C6:1), Peroxisomal, encoded by ACOX1 and EHHADH and HSD17B4 and ACAA1.
- 3-Hexenoyl Coenzyme A → Trans-Hex-2-enoyl-CoA in the peroxisome/glyoxysome. Isomerization (C6:1), Peroxisomal, encoded by EHHADH or ECI2.
- Docosa-4,7,10,13,16-pentaenoyl coenzyme A + O2 → 2,4,7,10,13,16-Docosahexenoyl Coenzyme A + Hydrogen peroxide in the peroxisome/glyoxysome. Fatty Acid Beta Oxidation (C22:5->C22:6), Peroxisomal, encoded by ACOX1.
- 2,4,7,10,13,16-Docosahexenoyl Coenzyme A + H+ + NADPH → 3,7,10,13,16-Docosapentenoyl Coenzyme A + NADP+ in the peroxisome/glyoxysome. Fatty Acid Beta Oxidation (C22:6->C22:5), Peroxisomal, encoded by DECR2.
- 3,7,10,13,16-Docosapentenoyl Coenzyme A → 2,7,10,13,16-Docosapentenoyl Coenzyme A in the peroxisome/glyoxysome. Isomerization (C22:5), Peroxisomal, encoded by EHHADH or ECI2.
- 2,7,10,13,16-Docosapentenoyl Coenzyme A + CoA + H2O + NAD+ → Acetyl-CoA + 5,8,11,14-Eicosatetraenoyl Coenzyme A + H+ + NADH in the peroxisome/glyoxysome. Fatty Acid Beta Oxidation (C22:5->C20:4), Peroxisomal, encoded by EHHADH and HSD17B4 and ACAA1.
- 5,8,11,14-Eicosatetraenoyl Coenzyme A + O2 → 2,5,8,11,14-Eicosapentaenoyl Coenzyme A + Hydrogen peroxide in the peroxisome/glyoxysome. Fatty Acid Beta Oxidation (C20:4->C20:5), Peroxisomal, encoded by ACOX1.
- CoA + 2,5,8,11,14-Eicosapentaenoyl Coenzyme A + H2O + NAD+ → 3,6,9,12-Octadecatetraenoyl Coenzyme A + Acetyl-CoA + H+ + NADH in the peroxisome/glyoxysome. Fatty Acid Beta Oxidation (C20:5->C18:4), Peroxisomal, encoded by EHHADH and HSD17B4 and ACAA1.
- 3,6,9,12-Octadecatetraenoyl Coenzyme A → 2,6,9,12-Octadecatetraenoyl Coenzyme A in the peroxisome/glyoxysome. Isomerization (C18:4), Peroxisomal, encoded by EHHADH or ECI2.
- 2,6,9,12-Octadecatetraenoyl Coenzyme A + CoA + H2O + NAD+ → 4,7,10-Hexadecatrienoyl Coenzyme A + Acetyl-CoA + H+ + NADH in the peroxisome/glyoxysome. Fatty Acid Beta Oxidation (C18:4->C16:3), Peroxisomal, encoded by EHHADH and HSD17B4 and ACAA1.
- 4,7,10-Hexadecatrienoyl Coenzyme A + O2 → Hydrogen peroxide + 2,4,7,10-Hexadecatetraenoyl Coenzyme A in the peroxisome/glyoxysome. Fatty Acid Beta Oxidation (C16:3->C16:4), Peroxisomal, encoded by ACOX1.
- H+ + 2,4,7,10-Hexadecatetraenoyl Coenzyme A + NADPH → 3,7,10-Hexadecatrienoyl Coenzyme A + NADP+ in the peroxisome/glyoxysome. Fatty Acid Beta Oxidation (C16:4->C16:3), Peroxisomal, encoded by DECR2.
- 3,7,10-Hexadecatrienoyl Coenzyme A → 2,7,10-Hexadecatrienoyl Coenzyme A in the peroxisome/glyoxysome. Isomerization (C16:3), Peroxisomal, encoded by EHHADH or ECI2.
- 2,7,10-Hexadecatrienoyl Coenzyme A + CoA + H2O + NAD+ → Acetyl-CoA + H+ + NADH + 5,8-Tetradecadienoyl Coenzyme A in the peroxisome/glyoxysome. Fatty Acid Beta Oxidation (C16:3->C14:2), Peroxisomal, encoded by EHHADH and HSD17B4 and ACAA1.
- CoA + H2O + NAD+ + O2 + 5,8-Tetradecadienoyl Coenzyme A → 3,6-Dodecadienoyl Coenzyme A + Acetyl-CoA + Hydrogen peroxide + H+ + NADH in the peroxisome/glyoxysome. Fatty Acid Beta Oxidation (C14:2->C12:2), Peroxisomal, encoded by ACOX1 and EHHADH and HSD17B4 and ACAA1.
- 3,6-Dodecadienoyl Coenzyme A → 2,6-Dodecadienoyl Coenzyme A in the peroxisome/glyoxysome. Isomerization (C12:2), Peroxisomal, encoded by EHHADH or ECI2.
- 2,6-Dodecadienoyl Coenzyme A + CoA + H2O + NAD+ → Acetyl-CoA + 4-Decenoyl Coenzyme A + H+ + NADH in the peroxisome/glyoxysome. Fatty Acid Beta Oxidation (C12:2->C10:1), Peroxisomal, encoded by EHHADH and HSD17B4 and ACAA1.
- 2 CoA + Docosa-4,7,10,13,16-pentaenoyl coenzyme A + 2 H2O + 2 NAD+ → 2 Acetyl-CoA + 2 H+ + Gamma-linolenoyl-CoA + 2 NADH in the peroxisome/glyoxysome. Beta oxidation of long chain fatty acid, encoded by (HSD17B4 and ACAA1 and ACOX1) or (ACOX1 and ACAA1 and EHHADH) or (ACOX1 and HSD17B4 and ACAA1) or (ACAA1 and ACOX1 and EHHADH).
- CoA + H2O + NAD+ + O2 + Tetracosahexaenoyl coenzyme A → Acetyl-CoA + Cervonyl coenzyme A + Hydrogen peroxide + H+ + NADH in the peroxisome/glyoxysome. Beta oxidation of long chain fatty acid, encoded by (HSD17B4 and ACAA1 and ACOX1) or (ACOX1 and HSD17B4 and ACAA1) or (ACAA1 and ACOX1 and EHHADH) or (ACOX1 and ACAA1 and EHHADH).
- Cervonyl coenzyme A + CoA + H2O + NAD+ → Acetyl-CoA + H+ + NADH + Timnodonyl coenzyme A in the peroxisome/glyoxysome. Beta oxidation of long chain fatty acid, encoded by (HSD17B4 and ACAA1 and ACOX1) or (ACOX1 and HSD17B4 and ACAA1) or (ACAA1 and ACOX1 and EHHADH) or (ACOX1 and ACAA1 and EHHADH).
- CoA + H2O + Hexacosanoyl CoA n C260CoA + NAD+ + O2 → Acetyl-CoA + Hydrogen peroxide + H+ + NADH + Tetracosanoyl CoA n C240CoA in the peroxisome/glyoxysome. Beta Oxidation of Long Chain Fatty Acid, encoded by (HSD17B4 and ACAA1 and ACOX1) or (ACOX1 and ACAA1 and EHHADH) or (ACOX1 and HSD17B4 and ACAA1) or (ACAA1 and ACOX1 and EHHADH).
- O2 + Tetracosanoyl CoA n C240CoA → Trans-tetracos-2-enoyl-CoA + Hydrogen peroxide in the peroxisome/glyoxysome. Acyl Coenzyme A Oxidase, encoded by ACOX3 or ACOX1.
- Trans-tetracos-2-enoyl-CoA + H2O → 3-hydroxytetracosanoyl-CoA(4-) in the peroxisome/glyoxysome. Enoyl Coenzyme A Hydratase, encoded by EHHADH.
- 3-hydroxytetracosanoyl-CoA(4-) + NAD+ → 3-oxotetracosanoyl-CoA + H+ + NADH in the peroxisome/glyoxysome. 3-Hydroxyacyl Coenzyme A Dehydrogenase, encoded by EHHADH or HSD17B4.
- 3-oxotetracosanoyl-CoA + CoA → Acetyl-CoA + Docosanoyl Coenzyme A in the peroxisome/glyoxysome. Acetyl Coenzyme A C-Acyltransferase, encoded by ACAA1 or MYO5B.
- CoA + Docosanoyl Coenzyme A + H2O + NAD+ + O2 → Acetyl-CoA + Arachidyl coenzyme A + Hydrogen peroxide + H+ + NADH in the peroxisome/glyoxysome. Fatty Acid Beta Oxidation (C22->C20), Peroxisomal, encoded by ACOX1 and EHHADH and HSD17B4 and ACAA1.
- Arachidyl coenzyme A + CoA + H2O + NAD+ + O2 → Acetyl-CoA + Hydrogen peroxide + H+ + NADH + Stearoyl-CoA (n-C18:0CoA) in the peroxisome/glyoxysome. Beta oxidation of long chain fatty acid, encoded by (HSD17B4 and ACAA1 and ACOX1) or (ACOX1 and ACAA1 and EHHADH) or (ACOX1 and HSD17B4 and ACAA1) or (ACAA1 and ACOX1 and EHHADH).
- CoA + H2O + NAD+ + O2 + Stearoyl-CoA (n-C18:0CoA) → Acetyl-CoA + Hydrogen peroxide + H+ + NADH + Palmitoyl-CoA (n-C16:0CoA) in the peroxisome/glyoxysome. Beta oxidation of long chain fatty acid, encoded by (ACOX1 and HSD17B4 and ACAA1) or (ACOX1 and ACAA1 and EHHADH) or (ACAA1 and ACOX1 and EHHADH) or (HSD17B4 and ACAA1 and ACOX1).

Subsystem: Fatty acid oxidation